Reaction: NAD+ + 2-Hexanol <-> NADH + H+ + 2-Hexanone (SABIO-RK)

Drosophila lebanonensis: alcohol dehydrogenase (EC 1.1.1.1).
  NAD+ + 2-Hexanol => H+ + 2-Hexanone + NADH; recombinant; pH 9.5, 23.5 °C; concentration(NAD+) 0.0005 M, concentration(2-Hexanol) 5e-05 to 0.1 M, kcat/Km(2-Hexanol) 2.58e+04 M^-1 s^-1, kcat 8 s^-1, Km(2-Hexanol) 0.00031 M